Text mining of the figure suggests these Homo sapiens genes: RHOA, RHO, NMU

Caption: Schematic representation of potential interaction between the Rho GTPase signaling pathway, CTGF, and NMU in regulation of actomyosin-based contractile force and ECM protein profiles in TM cells.
Paper: Connective Tissue Growth Factor–Mediated Upregulation of Neuromedin U Expression in Trabecular Meshwork Cells and its Role in Homeostasis of Aqueous Humor Outflow. Padma Iyer, et al. Invest Ophthalmol Vis Sci. 2012 Jul;53(8):4952-4962. PMC3410677, F9
Pathway figure: Schematic representation of potential interaction between the Rho GTPase signaling pathway, CTGF, and NMU in regulation of actomyosin-based contractile force and ECM protein profiles in TM cells
